# Fas-activated serine/threonine kinase
KEGG ortholog K08290
Symbol: FASTK
EC: 2.7.11.8

## Functional classification
KEGG Orthology (KO) > Brite Hierarchies > Protein families: metabolism > Protein kinases
KEGG Orthology (KO) > Brite Hierarchies > Protein families: genetic information processing > Messenger RNA biogenesis
Enzymes > 2. Transferases > 2.7  Transferring phosphorus-containing groups > 2.7.11  Protein-serine/threonine kinases > 2.7.11.8  Fas-activated serine/threonine kinase
Protein kinases > Serine/threonine kinases: Other > FAST family
Messenger RNA biogenesis > Eukaryotic type > mRNA surveillance and transport factors > mRNA cycle factors > Common to processing body (P body) and stress granule

## Genes in model organisms
Homo sapiens (human): FASTK
Mus musculus (house mouse): Fastk
Rattus norvegicus (rat): Fastk
Danio rerio (zebrafish): fastk

## References
Izquierdo JM and Valcarcel J. Fas-activated serine/threonine kinase (FAST K) synergizes with TIA-1/TIAR proteins to regulate Fas alternative splicing. J Biol Chem 282:1539-43 (2007) doi:10.1074/jbc.C600198200
